RIPK1 (receptor interacting serine/threonine kinase 1)
Homo sapiens, iPTMnet

Substrates (phosphorylation sites) (3):
- RIPK1 (receptor interacting serine/threonine kinase 1): S166 (UniProt); PMID 29440439
- MAP3K1 (mitogen-activated protein kinase kinase kinase 1): S970 (SIGNOR); PMID 11369754
- DAB2IP (DAB2 interacting protein): S728 (SIGNOR); S728 (UniProt); PMID 27858941, 17389591
